Reaction: H+ + H2O2 + thio-NADH <-> 2 H2O + thio-NAD+ (SABIO-RK)
MetaNetX Reaction: MNXR130186

Enterococcus faecalis: NADH peroxidase (EC 1.11.1.1), npr (P37062). Source: Kinetic mechanism and nucleotide specificity of NADH peroxidase (PMID 3124762).
  thio-NADH + H2O2 + H+ => thio-NAD+ + H2O; rate law Michaelis-Menten; pH 7.5, 25 °C; concentration(H2O2) 0.001 M, Vmax 49 mol s^-1 g^-1, Km(thio-NADH) 3e-06 M